Complex: HUSH epigenetic repressor complex
Organism: Homo sapiens
Complex Portal accession: CPX-2348
Also called: Human silencing hub complex

Mediates epigenetic repression, responsible for position-effect variegation of integrated transgenes in human cells. Recruited to genomic loci rich in H3K9me3, where subsequent recruitment of the histone methyltransferase SETDB1 (Q15047) is required for further H3K9me3 deposition to maintain transcriptional silencing. Acts with MORC2 (Q9Y6X9) to repress LINE-1 class I transposable elements.

Gene Ontology: histone reader activity (GO:0140566); negative regulation of gene expression, epigenetic (GO:0045814)

Components:
1. PPHLN1 (Periphilin-1, UniProt Q8NEY8)
2. MPHOSPH8 (M-phase phosphoprotein 8, UniProt Q99549)
3. TASOR (Protein TASOR, UniProt Q9UK61)

Evidence: biological system reconstruction evidence based on inference from background scientific knowledge used in manual assertion (ECO:0005547)
References: PMID 33144593, PMID 26022416